Over-expression of PD-L1 in cancer cells leads to Increased of Treg/Th17 cell ratio
Key event relationship 3534, AOP-Wiki
Upstream event: Over-expression of PD-L1 in cancer cells
Downstream event: Increased of Treg/Th17 cell ratio

Sex: Unspecific (moderate)

Part of:
- AhR activation leading to cancer progression via immunosuppression (AOP 578)

Weight of evidence:
Considering the increased expression of PD-L1 in cancer cells, in the tumor microenvironment, numerous studies have reported increased expression of its receptor, PD1, in T lymphocytes (Chemnitz et al., 2004; Dorfman et al., 2006; Simon and Labarriere, 2017). PD-L1 influences Treg and Th17 differentiation through binding to PD1: it downregulates Akt, mTOR, and ERK2 during Treg differentiation (Francisco et al., 2009) while activating STAT1 and inhibiting STAT3 in Th17 cells (Zhang et al., 2017). Consequently, a higher expression of PD-L1, particularly in cancer cells, leads to a decrease in both the number and activity of Th17 cells, as well as an increased activity of Treg cells (Francisco et al., 2009; Ohaegbulam et al., 2015), which are known to suppress the immune response and promote tolerance.
Other studies have used inhibitory mechanisms to examine Treg function, and to date, two main therapeutic strategies are based on these pathways: CTLA-4 and PD1/PD-L1 blockade. The CTLA-4 pathway acts in the early stages of immune activation to limit T cell proliferation, unlike the PD1/PD-L1 pathway, modulating later the lymphocytes that are already involved in the response. Simpson et al. in 2013 used CTLA-4 KO mice and showed a depletion of Treg in the TME (Simpson et al., 2013); in another study, patients received an anti-CTLA-4, an anti-PD-L1, or both therapies. The authors found that the anti-CTLA-4 therapy improves Th17 expansion. On the other hand, Li et al. (2022) presented several PD1 inhibitors (such as Nivolumab, Pembrolizumab, and Camrelizumab), as well as monoclonal antibodies against PD-L1 (such as Atezolizumab and Durvalumab) (Li et al., 2022): these drugs reduce the activation of the PD1/PD-L1 axis, thereby reducing the population of Treg cells; this restores a more balanced ratio between Tregs and Th17 cells, which consequently enhances tumor immunosensitivity.